Pathway: UDP-N-acetyl-alpha-D-glucosamine biosynthesis
Organism: Pseudomonas paraeruginosa (strain DSM 24068 / PA7) (Pseudomonas aeruginosa (strain PA7))

Class: Nucleotide-sugar biosynthesis

Sub-pathway: N-acetyl-alpha-D-glucosamine 1-phosphate from alpha-D-glucosamine 6-phosphate (route II)
Step 2 of 2: Bifunctional protein GlmU, gene glmU (PSPA7_6354), UniProt A6VF30, EC 2.7.7.23, 2.3.1.157
  alpha-D-glucosamine 1-phosphate + acetyl-CoA = N-acetyl-alpha-D-glucosamine 1-phosphate + CoA + H(+) [RHEA:13725]
  N-acetyl-alpha-D-glucosamine 1-phosphate + UTP + H(+) = UDP-N-acetyl-alpha-D-glucosamine + diphosphate [RHEA:13509]
  Cofactors: Mg(2+)
  Location: Cytoplasm
  Function: Catalyzes the last two sequential reactions in the de novo biosynthetic pathway for UDP-N-acetylglucosamine (UDP-GlcNAc). The C-terminal domain catalyzes the transfer of acetyl group from acetyl coenzyme A to glucosamine-1-phosphate (GlcN-1-P) to produce N-acetylglucosamine-1-phosphate (GlcNAc-1-P), which is converted into UDP-GlcNAc by the transfer of uridine 5-monophosphate (from uridine 5-triphosphate), a reaction catalyzed by the N-terminal domain.
  Evidence for the pathway: by sequence model

Sub-pathway: UDP-N-acetyl-alpha-D-glucosamine from N-acetyl-alpha-D-glucosamine 1-phosphate
Step 1 of 1: Bifunctional protein GlmU, gene glmU (PSPA7_6354), UniProt A6VF30, EC 2.7.7.23, 2.3.1.157
  alpha-D-glucosamine 1-phosphate + acetyl-CoA = N-acetyl-alpha-D-glucosamine 1-phosphate + CoA + H(+) [RHEA:13725]
  N-acetyl-alpha-D-glucosamine 1-phosphate + UTP + H(+) = UDP-N-acetyl-alpha-D-glucosamine + diphosphate [RHEA:13509]
  Cofactors: Mg(2+)
  Location: Cytoplasm
  Function: Catalyzes the last two sequential reactions in the de novo biosynthetic pathway for UDP-N-acetylglucosamine (UDP-GlcNAc). The C-terminal domain catalyzes the transfer of acetyl group from acetyl coenzyme A to glucosamine-1-phosphate (GlcN-1-P) to produce N-acetylglucosamine-1-phosphate (GlcNAc-1-P), which is converted into UDP-GlcNAc by the transfer of uridine 5-monophosphate (from uridine 5-triphosphate), a reaction catalyzed by the N-terminal domain.
  Evidence for the pathway: by sequence model
